Pathway figure: MPTP-induced mouse model of Parkinson’s disease: A promising direction for therapeutic strategies
Paper: MPTP-induced mouse model of Parkinson’s disease: A promising direction for therapeutic strategies. Musa Mustapha, et al. Bosn J Basic Med Sci. 2021 Aug;21(4):422-433. PMC8292858, F2

Caption: Summary of the neurotoxic pathways of MPTP. MPP+ causes inhibition of COMPLEX-1 in the mitochondria which leads to the opening of transitional pores and then release of cytochrome C which causes a cascade of reactions that leads to cell death (Mitochondrial apoptotic pathway). Inhibition of COMPLEX 1 also causes an increase in ROS which leads to cell damage and eventually cell death (Oxidative stress pathway). Further excessive production of ROS leads to formation of AS monomers, and the monomers then form toxic oligomers which then inhibits UPS and ATGS and eventually leads to cell death (Alpha synuclein pathway). MPP+ causes excessive binding of glutamate at the synaptic cleft. This causes Ca influx that leads to excessive production of ROS, which damages the cell and cell death occurs finally (Glutamatergic pathway). MPP+ activates microglia cell and induces release of proinflamatory cytokines/enzymes leading to excessive ROS production, then cell damage and eventually cell death (Inflammation pathway). APAF-1: apoptosis protease activating factor 1; AS: Alpha synuclien; ATGS: autophagy system; iNOS: Inducible nitric oxide synthase; LB: Lewy body; MPP+: 1-methyl-4-phenylpyridinium; MPTP: 1-methyl-4-phenyl-1,2,3,6-tetrahydropyridine; Mt: Mitochondria; ROS: Reactive oxygen species; UPS: ubiquitin-proteasome system; (-): downregulates; (+): upregulates; (↑): Activates.
